Potassium
Rattus norvegicus, Comparative Toxicogenomics Database, MeSH D011188

Potassium results in increased expression of mRNA:
- Egr1, Fos, Nr4a1 (PMID 10693946)
- Cyp11b2 (PMID 14642076)

Potassium affects the expression of protein:
- Slc17a1, Slc20a1, Slc34a1 (PMID 11473652)
- Sirt1 (PMID 17583434)

Potassium results in increased phosphorylation of protein:
- Creb1, Mapk1, Mapk3 (PMID 11707519)

Potassium deficiency results in increased phosphorylation of protein:
- Eif2ak2, Eif2s1 (PMID 19046382)
- Mapk8 (PMID 18222492)

Potassium results in increased secretion of protein:
- Calca (PMID 18178321)
- Npy (PMID 29320738)

Potassium deficiency results in increased activity of protein:
- Casp3 (PMID 11750908)
- Cdk2 (PMID 19046382)

Potassium deficiency results in decreased phosphorylation of protein:
- Gsk3a, Gsk3b (PMID 19046382)

Potassium results in increased expression of protein:
- Shank2, Shank3 (PMID 25007851)

Potassium results in increased expression of:
- Bdnf (PMID 8978711)

Potassium affects the expression of mRNA:
- Sirt1 (PMID 17583434)

Potassium results in increased secretion of protein modified form:
- Tac1 (PMID 2325850)

Interactions in context:
- ABCC8 protein inhibits the reaction [Acetylcholine promotes the reaction [KCNJ8 protein results in increased transport of Potassium]] (PMID 15894309)
- [Phenylephrine affects the activity of ADRA1A protein] which affects the transport of Potassium (PMID 19133277)
- [BRL 44408 binds to and results in decreased activity of ADRA2A protein] inhibits the reaction [Xylazine inhibits the reaction [Potassium results in increased secretion of Norepinephrine]] (PMID 11312645)
- [ALB protein results in decreased expression of KCNJ10 protein] which results in decreased import of Potassium (PMID 17121744)
- [Zinc promotes the reaction [APP protein binds to APP protein]] which affects the transport of Potassium (PMID 16674922)
- [Potassium Chloride results in increased abundance of Potassium] results in increased activity of [ATP12A protein binds to ATP1B1 protein] (PMID 16046397)
- [Potassium results in increased expression of BDNF] which results in increased expression of NTF3 (PMID 8978711)
- Botulinum Toxins, Type A inhibits the reaction [[Potassium co-treated with Calcium] results in increased secretion of CALCA protein] (PMID 17666428)
- botulinum toxin type D inhibits the reaction [[Potassium co-treated with Calcium] results in increased secretion of CALCA protein] (PMID 17666428)
- CALCA protein affects the susceptibility to Potassium (PMID 18055875)
- epothilone B inhibits the reaction [Potassium results in increased secretion of CALCA protein] (PMID 26883566)
- epothilone B promotes the reaction [[Potassium co-treated with NGF protein] results in increased secretion of CALCA protein] (PMID 26883566)
- Gallopamil inhibits the reaction [Potassium results in increased secretion of CALCA protein] (PMID 18178321)
- Lidocaine inhibits the reaction [Potassium results in increased secretion of CALCA protein] (PMID 18178321)
- Mibefradil inhibits the reaction [Potassium results in increased secretion of CALCA protein] (PMID 18178321)
- Nimodipine inhibits the reaction [Potassium results in increased secretion of CALCA protein] (PMID 18178321)
- NPY protein inhibits the reaction [CALCA protein affects the susceptibility to Potassium] (PMID 18055875)
- Paclitaxel inhibits the reaction [Potassium results in increased secretion of CALCA protein] (PMID 26883566)
- [Potassium co-treated with Calcium] results in increased secretion of CALCA protein (PMID 17666428)
- [Potassium co-treated with NGF protein] results in increased secretion of CALCA protein (PMID 26883566)
- 2-iodomelatonin inhibits the reaction [Potassium deficiency results in increased activity of CASP3 protein] (PMID 14962062)
- 4-phenyl-2-propionamidotetraline inhibits the reaction [2-iodomelatonin inhibits the reaction [Potassium deficiency results in increased activity of CASP3 protein]] (PMID 14962062)
- Troglitazone inhibits the reaction [Potassium deficiency results in increased activity of CASP3 protein] (PMID 11750908)
- GW 506033X inhibits the reaction [Potassium deficiency results in increased activity of CDK2 protein] (PMID 19046382)
- [3-(2-hydroxy-4-(1,1-dimethylheptyl)phenyl)-4-(3-hydroxypropyl)cyclohexanol binds to and results in increased activity of CNR1 protein] inhibits the reaction [Potassium results in increased transport of Calcium] (PMID 14973253)
- Pertussis Toxin inhibits the reaction [[3-(2-hydroxy-4-(1,1-dimethylheptyl)phenyl)-4-(3-hydroxypropyl)cyclohexanol binds to and results in increased activity of CNR1 protein] inhibits the reaction [Potassium results in increased transport of Calcium]] (PMID 14973253)
- 2-aminoethoxydiphenyl borate inhibits the reaction [Potassium results in increased phosphorylation of CREB1 protein] (PMID 11707519)
- Potassium promotes the reaction [3,5-dihydroxyphenylglycine results in increased activity of GRM1 protein] (PMID 14622174)
- GW 506033X promotes the reaction [Potassium deficiency results in decreased phosphorylation of GSK3A protein] (PMID 19046382)
- GW 506033X promotes the reaction [Potassium deficiency results in decreased phosphorylation of GSK3B protein] (PMID 19046382)
- Potassium results in increased phosphorylation of and results in decreased activity of GSK3B protein (PMID 15950778)
- [Histamine results in increased activity of HRH1 protein] which affects the transport of Potassium (PMID 16354729)
- [histamine trifluoromethyl-toluidide analog results in increased activity of HRH1 protein] which affects the transport of Potassium (PMID 16354729)
- IGF1 protein affects the transport of Potassium (PMID 18388193)
- Mecamylamine inhibits the reaction [Potassium deficiency results in increased phosphorylation of and results in increased expression of JUN protein] (PMID 18222492)
- Potassium deficiency results in increased phosphorylation of and results in increased expression of JUN protein (PMID 18222492)
- Barium inhibits the reaction [KCNJ14 protein results in increased transport of Potassium] (PMID 10938328)
- KCNJ14 protein results in increased transport of Potassium (PMID 10938328)
- barium chloride inhibits the reaction [KCNJ2 protein results in increased transport of Potassium] (PMID 11087224)
- KCNJ2 protein results in increased transport of Potassium (PMID 11087224)
- Ethanol promotes the reaction [[KCNJ3 protein binds to KCNJ6 protein] which results in increased transport of Potassium] (PMID 18977371)
- Ethosuximide inhibits the reaction [Ethanol promotes the reaction [[KCNJ3 protein binds to KCNJ6 protein] which results in increased transport of Potassium]] (PMID 18977371)
- Ethosuximide inhibits the reaction [[KCNJ5 protein binds to KCNJ3 protein] which results in increased transport of Potassium] (PMID 18977371)
- [KCNJ5 protein binds to KCNJ3 protein] which results in increased transport of Potassium (PMID 18977371)
- [KCNJ6 protein binds to KCNJ3 protein] which results in increased transport of Potassium (PMID 18977371)
- Acetylcholine promotes the reaction [KCNJ8 protein results in increased transport of Potassium] (PMID 15894309)
- KCNJ8 protein results in increased transport of Potassium (PMID 15894309)
- KCNK3 protein results in increased transport of Potassium (PMID 16020457)
- Serotonin inhibits the reaction [KCNK3 protein results in increased transport of Potassium] (PMID 16020457)
- Barium inhibits the reaction [KCNK9 protein results in increased transport of Potassium] (PMID 10734076)
- KCNK9 protein results in increased transport of Potassium (PMID 10734076, 15781965)
- Lidocaine inhibits the reaction [KCNK9 protein results in increased transport of Potassium] (PMID 10734076)
- Quinidine inhibits the reaction [KCNK9 protein results in increased transport of Potassium] (PMID 10734076)
- KCNMA1 protein affects the transport of Potassium (PMID 22226998)
- 2-aminoethoxydiphenyl borate inhibits the reaction [Potassium results in increased phosphorylation of MAPK1 protein] (PMID 11707519)
- 2-aminoethoxydiphenyl borate inhibits the reaction [Potassium results in increased phosphorylation of MAPK3 protein] (PMID 11707519)
- Mecamylamine inhibits the reaction [Potassium deficiency results in increased phosphorylation of MAPK8 protein] (PMID 18222492)
- Capsaicin inhibits the reaction [NPY protein affects the susceptibility to Potassium] (PMID 18055875)
- NPY protein results in increased susceptibility to Potassium (PMID 18055875)
- Propofol inhibits the reaction [Potassium results in increased secretion of NPY protein] (PMID 29320738)
- POMC protein affects the abundance of Potassium (PMID 2157753, 9535146)
- POMC protein modified form results in decreased abundance of Potassium (PMID 10100081)
- Spironolactone inhibits the reaction [POMC protein modified form results in decreased abundance of Potassium] (PMID 10100081)
- Copper inhibits the reaction [Potassium results in increased expression of SHANK2 protein] (PMID 25007851)
- Copper inhibits the reaction [Potassium results in increased expression of SHANK3 protein] (PMID 25007851)
- Capsaicin inhibits the reaction [Potassium results in increased secretion of TAC1 protein modified form] (PMID 2325850)
- omega-Conotoxin GVIA inhibits the reaction [Potassium results in increased secretion of TAC1 protein modified form] (PMID 2325850)
- Cycloheximide inhibits the reaction [TNF protein results in decreased export of Potassium] (PMID 17337591)
- manganese(III)-tetrakis(4-benzoic acid)porphyrin inhibits the reaction [TNF protein results in decreased export of Potassium] (PMID 17337591)
- N-((3-(aminomethyl)phenyl)methyl)ethanimidamide inhibits the reaction [TNF protein results in decreased export of Potassium] (PMID 17337591)
- Peroxynitrous Acid inhibits the reaction [TNF protein results in decreased export of Potassium] (PMID 17337591)
- TNF protein results in decreased export of Potassium (PMID 17337591)
- Tocopherols inhibits the reaction [TNF protein results in decreased export of Potassium] (PMID 17337591)
- TRPM4 protein results in increased transport of Potassium (PMID 16966582)

Effects on cell and tissue processes:
- 2-(4-morpholinyl)-8-phenyl-4H-1-benzopyran-4-one inhibits the reaction [IGF1 protein inhibits the reaction [Potassium deficiency results in increased apoptotic process]], in Cerebellar Cortex, Neurons (PMID 11750908)
- 2-iodomelatonin inhibits the reaction [Potassium deficiency results in increased apoptotic process], in Cerebellum, Neurons, Cells, Cultured (PMID 14962062)
- 3-(3-chloro-4-hydroxyphenylamino)-4-(4-nitrophenyl)-1H-pyrrole-2,5-dione inhibits the reaction [[Potassium deficiency results in increased activity of GSK3B protein] which results in increased apoptotic process], in Cerebellum, Neurons, Cells, Cultured (PMID 15950778)
- 4-phenyl-2-propionamidotetraline inhibits the reaction [2-iodomelatonin inhibits the reaction [Potassium deficiency results in increased apoptotic process]], in Cerebellum, Neurons, Cells, Cultured (PMID 14962062)
- benzyloxycarbonyl-valyl-alanyl-aspartic acid analog inhibits the reaction [Potassium deficiency results in increased apoptotic process], in Cerebellar Cortex, Neurons (PMID 11750908)
- CEP-11004 inhibits the reaction [Potassium deficiency results in increased apoptotic process], in Cerebellum, Cells, Cultured (PMID 18222492)
- GW 506033X inhibits the reaction [Potassium deficiency results in increased apoptotic process], in Cerebellum, Neurons, Cells, Cultured (PMID 19046382)
- IGF1 protein inhibits the reaction [Potassium deficiency results in increased apoptotic process], in Cerebellar Cortex, Neurons (PMID 11750908)
- Lithium inhibits the reaction [Potassium deficiency results in increased apoptotic process], in Cerebellum, Neurons, Cells, Cultured (PMID 8143780)
- [Potassium deficiency results in increased activity of GSK3B protein] which results in increased apoptotic process, in Cerebellum, Neurons, Cells, Cultured (PMID 15950778)
- Potassium deficiency results in increased apoptotic process, in Cerebellum, Neurons, Cells, Cultured (PMID 14962062, 19046382, 8143780)
- Potassium deficiency results in increased apoptotic process, in Cerebellar Cortex, Neurons (PMID 11750908)
- Potassium deficiency results in increased apoptotic process, in Cerebellum, Cells, Cultured (PMID 18222492)
- Potassium inhibits the reaction [2,2'-dipyridyl disulfide results in increased apoptotic process], in Embryonic Structures, Prosencephalon, Neurons, Cells, Cultured (PMID 11331359)
- Potassium inhibits the reaction [Caffeine results in increased apoptotic process], in Brain, Neurons (PMID 12395097)
- pyrazolanthrone inhibits the reaction [Potassium deficiency results in increased apoptotic process], in Cerebellum, Cells, Cultured (PMID 18222492)
- SB 203580 inhibits the reaction [Potassium deficiency results in increased apoptotic process], in Cerebellar Cortex, Neurons (PMID 11750908)
- Troglitazone inhibits the reaction [Potassium deficiency results in increased apoptotic process], in Cerebellar Cortex, Neurons (PMID 11750908)
- Vitamin E inhibits the reaction [Potassium deficiency results in increased apoptotic process], in Cerebellar Cortex, Neurons (PMID 11750908)
- Manganese inhibits the reaction [Potassium results in increased dopamine secretion, neurotransmission], in Prefrontal Cortex (PMID 31560393)
- Potassium affects excitatory postsynaptic potential, in Somatosensory Cortex, Pyramidal Cells (PMID 8385746)
- Norepinephrine inhibits the reaction [Potassium results in increased histamine secretion mediated by immunoglobulin], in Cerebral Cortex (PMID 2545819)
- Phentolamine inhibits the reaction [Norepinephrine inhibits the reaction [Potassium results in increased histamine secretion mediated by immunoglobulin]], in Cerebral Cortex (PMID 2545819)
- Potassium deficiency promotes the reaction [p-Methoxy-N-methylphenethylamine results in increased histamine secretion mediated by immunoglobulin], in Peritoneum, Mast Cells, Cells, Cultured (PMID 6203594)
- Potassium results in increased histamine secretion mediated by immunoglobulin, in Cerebral Cortex (PMID 2545819)
- Yohimbine inhibits the reaction [Norepinephrine inhibits the reaction [Potassium results in increased histamine secretion mediated by immunoglobulin]], in Cerebral Cortex (PMID 2545819)
- 4-(3-(4-cyanophenoxy)propyl)-1H-imidazole inhibits the reaction [Potassium results in increased histamine secretion, neurotransmission], in Cerebral Cortex, Synaptosomes (PMID 8809168)
- Potassium results in increased histamine secretion, neurotransmission, in Cerebral Cortex, Synaptosomes (PMID 8809168)
- hesperetin inhibits the reaction [[[Streptozocin co-treated with Dietary Fats] affects monoatomic ion homeostasis] which results in decreased abundance of Potassium], in Serum (PMID 34922902)
- Plant Extracts inhibits the reaction [[[Streptozocin co-treated with Dietary Fats] affects monoatomic ion homeostasis] which results in decreased abundance of Potassium], in Serum (PMID 34922902)
- Quercetin inhibits the reaction [[[Streptozocin co-treated with Dietary Fats] affects monoatomic ion homeostasis] which results in decreased abundance of Potassium], in Serum (PMID 34922902)
- [[Streptozocin co-treated with Dietary Fats] affects monoatomic ion homeostasis] which results in decreased abundance of Potassium, in Serum (PMID 34922902)
- 2-iodomelatonin inhibits the reaction [Potassium deficiency affects monoatomic ion transport], in Cerebellum, Neurons, Cells, Cultured (PMID 14962062)
- 4-phenyl-2-propionamidotetraline inhibits the reaction [2-iodomelatonin inhibits the reaction [Potassium deficiency affects monoatomic ion transport]], in Cerebellum, Neurons, Cells, Cultured (PMID 14962062)
- Potassium deficiency affects monoatomic ion transport, in Cerebellum, Neurons, Cells, Cultured (PMID 14962062)
- Potassium results in increased muscle contraction, in Aorta (PMID 28138957)
- Raloxifene Hydrochloride inhibits the reaction [Potassium results in increased muscle contraction], in Aorta (PMID 28138957)
- Manganese inhibits the reaction [Potassium results in increased norepinephrine secretion, neurotransmission], in Prefrontal Cortex (PMID 31560393)
- Antimycin A inhibits the reaction [Potassium results in increased positive regulation of vasoconstriction], in Tail, Arteries (PMID 11964372)
- cyclocurcumin inhibits the reaction [Potassium results in increased positive regulation of vasoconstriction], in Aorta, Muscle, Smooth, Vascular, Cells, Cultured (PMID 28068085)
- Potassium results in increased positive regulation of vasoconstriction, in Tail, Arteries (PMID 11964372)
- Potassium results in increased positive regulation of vasoconstriction, in Aorta, Muscle, Smooth, Vascular, Cells, Cultured (PMID 28068085)
- Rotenone inhibits the reaction [Potassium results in increased positive regulation of vasoconstriction], in Tail, Arteries (PMID 11964372)
- [2-xylene affects potassium ion homeostasis] which results in decreased abundance of Potassium, in Saccule and Utricle, Cells, Cultured (PMID 33722544)
- [Arsenic Trioxide results in decreased potassium ion homeostasis] which results in decreased abundance of Potassium, in Heart (PMID 28494415)
- Atropine inhibits the reaction [[Dichlorvos affects potassium ion homeostasis] which results in increased abundance of Potassium], in Liver (PMID 39733793)
- bisphenol A diglycidyl ether inhibits the reaction [estradiol 3-benzoate inhibits the reaction [[[Oxygen deficiency co-treated with Blood Glucose deficiency] results in decreased potassium ion homeostasis] which results in increased abundance of Potassium]], in Serum (PMID 27363640)
- bisphenol A diglycidyl ether inhibits the reaction [stevioside inhibits the reaction [[Glycerol affects potassium ion homeostasis] which results in increased abundance of Potassium]], in Serum (PMID 32737941)
- [Dibutyl Phthalate affects potassium ion homeostasis] which results in increased abundance of Potassium, in Blood (PMID 39631539)
- [Dichlorvos affects potassium ion homeostasis] which results in increased abundance of Potassium, in Liver (PMID 39733793)
- Dietary Fats promotes the reaction [[Permethrin affects potassium ion homeostasis] which results in increased abundance of Potassium], in Plasma (PMID 34224971)
- estradiol 3-benzoate inhibits the reaction [[[Oxygen deficiency co-treated with Blood Glucose deficiency] results in decreased potassium ion homeostasis] which results in increased abundance of Potassium], in Serum (PMID 27363640)
- [ethylbenzene affects potassium ion homeostasis] which results in decreased abundance of Potassium, in Saccule and Utricle, Cells, Cultured (PMID 33722544)
- [Eugenol affects potassium ion homeostasis] which results in increased abundance of Potassium, in Serum (PMID 39793947)
- Eugenol inhibits the reaction [[Arsenic Trioxide results in decreased potassium ion homeostasis] which results in decreased abundance of Potassium], in Heart (PMID 28494415)
- [Glycerol affects potassium ion homeostasis] which results in increased abundance of Potassium, in Serum (PMID 32737941)
- Hesperidin inhibits the reaction [[Dichlorvos affects potassium ion homeostasis] which results in increased abundance of Potassium], in Liver (PMID 39733793)
- [Isoproterenol affects potassium ion homeostasis] which results in decreased abundance of Potassium, in Heart (PMID 38439645)
- [Isoproterenol affects potassium ion homeostasis] which results in decreased abundance of Potassium, in Serum (PMID 38439645)
- [[Oxygen deficiency co-treated with Blood Glucose deficiency] results in decreased potassium ion homeostasis] which results in increased abundance of Potassium, in Serum (PMID 27363640)
- p-coumaric acid inhibits the reaction [[Isoproterenol affects potassium ion homeostasis] which results in decreased abundance of Potassium], in Heart (PMID 38439645)
- p-coumaric acid inhibits the reaction [[Isoproterenol affects potassium ion homeostasis] which results in decreased abundance of Potassium], in Serum (PMID 38439645)
- [Permethrin affects potassium ion homeostasis] which results in increased abundance of Potassium, in Plasma (PMID 34224971)
- [Sodium Fluoride affects potassium ion homeostasis] which results in increased abundance of Potassium, in Serum (PMID 37105417)
- stevioside inhibits the reaction [[Glycerol affects potassium ion homeostasis] which results in increased abundance of Potassium], in Serum (PMID 32737941)
- [Styrene affects potassium ion homeostasis] which results in decreased abundance of Potassium, in Saccule and Utricle, Cells, Cultured (PMID 33722544)
- [tebuconazole affects potassium ion homeostasis] which results in increased abundance of Potassium, in Serum (PMID 32735800)
- Potassium affects regulation of membrane potential, in Salivary Glands, Acinar Cells (PMID 7691410)
- Potassium deficiency affects regulation of membrane potential, in Aorta, Endothelial Cells (PMID 17001300)
- Potassium deficiency affects the reaction [Acetylcholine affects regulation of membrane potential], in Aorta, Endothelial Cells (PMID 17001300)
- Melatonin inhibits the reaction [[Tenofovir affects renal potassium excretion] which results in decreased abundance of Potassium], in Serum (PMID 33146023)
- Melatonin inhibits the reaction [[Tenofovir affects renal potassium excretion] which results in increased abundance of Potassium], in Urine (PMID 33146023)
- [Tenofovir affects renal potassium excretion] which results in decreased abundance of Potassium, in Serum (PMID 33146023)
- [Tenofovir affects renal potassium excretion] which results in increased abundance of Potassium, in Urine (PMID 33146023)
- Melatonin inhibits the reaction [[Tenofovir affects renal tubular secretion] which results in decreased abundance of Potassium], in Serum (PMID 33146023)
- Melatonin inhibits the reaction [[Tenofovir affects renal tubular secretion] which results in increased abundance of Potassium], in Urine (PMID 33146023)
- [Tenofovir affects renal tubular secretion] which results in decreased abundance of Potassium, in Serum (PMID 33146023)
- [Tenofovir affects renal tubular secretion] which results in increased abundance of Potassium, in Urine (PMID 33146023)
- Manganese inhibits the reaction [Potassium results in increased serotonin secretion, neurotransmission], in Prefrontal Cortex (PMID 31560393)
- bisacurone inhibits the reaction [[[Dietary Sugars co-treated with Dietary Fats co-treated with Streptozocin] affects sodium ion homeostasis] which results in decreased abundance of Potassium], in Serum (PMID 36510688)
- [[Dietary Sugars co-treated with Dietary Fats co-treated with Streptozocin] affects sodium ion homeostasis] which results in decreased abundance of Potassium, in Serum (PMID 36510688)
- Glyburide inhibits the reaction [[[Dietary Sugars co-treated with Dietary Fats co-treated with Streptozocin] affects sodium ion homeostasis] which results in decreased abundance of Potassium], in Serum (PMID 36510688)
- acetone hydrazone inhibits the reaction [Potassium results in increased vasoconstriction], in Mesenteric Arteries (PMID 2422484)
- Alprostadil affects the reaction [Potassium results in increased vasoconstriction], in Lung (PMID 10194035)
- HC-067047 inhibits the reaction [tanshinone inhibits the reaction [Potassium results in increased vasoconstriction]], in Mesenteric Arteries (PMID 39089414)
- Hydralazine inhibits the reaction [Potassium results in increased vasoconstriction], in Mesenteric Arteries (PMID 2422484)
- lomerizine inhibits the reaction [Potassium results in increased vasoconstriction], in Brain, Basilar Artery (PMID 19783864)
- Nifedipine inhibits the reaction [Potassium results in increased vasoconstriction], in Lung (PMID 10194035)
- Nifedipine inhibits the reaction [Potassium results in increased vasoconstriction], in Pulmonary Artery (PMID 10194037)
- Nifedipine inhibits the reaction [Potassium results in increased vasoconstriction], in Brain, Basilar Artery (PMID 19783864)
- Nimodipine inhibits the reaction [Potassium results in increased vasoconstriction], in Middle Cerebral Artery (PMID 15901647)
- [Plant Extracts co-treated with Potassium deficiency] inhibits the reaction [Phenylephrine deficiency results in increased vasoconstriction], in Aorta, Thoracic (PMID 15950416)
- Potassium inhibits the reaction [Alprostadil results in decreased vasoconstriction], in Pulmonary Artery (PMID 10194037)
- Potassium results in increased vasoconstriction, in Lung (PMID 10194035)
- Potassium results in increased vasoconstriction, in Pulmonary Artery (PMID 10194037)
- Potassium results in increased vasoconstriction, in Mesenteric Arteries (PMID 2422484, 39089414, 7470747)
- Potassium results in increased vasoconstriction, in Brain, Basilar Artery (PMID 19783864)
- Potassium results in increased vasoconstriction, in Middle Cerebral Artery (PMID 15901647)
- Potassium results in increased vasoconstriction, in Kidney, Arteries (PMID 9647448)
- [Quinacrine co-treated with Potassium co-treated with Calcium Channel Blockers] inhibits the reaction [Cyclosporine results in increased vasoconstriction], in Kidney, Blood Vessels (PMID 2778718)
- tanshinone inhibits the reaction [Potassium results in increased vasoconstriction], in Mesenteric Arteries (PMID 39089414)
- Verapamil inhibits the reaction [Potassium results in increased vasoconstriction], in Brain, Basilar Artery (PMID 19783864)
